Possible Homo sapiens genes, matched automatically to the figure's text: TAM, IDO1, ABCA1, MT-CO2, TREM2, CD40, SIRPA, CCR2, CCR5, CCL2, CSF1R, CSF1, CXCL12, CXCR4, CD24, CD47, LILRB1

Caption: An overview of strategies for TAM-targeting antitumor therapeutics. The ways TAMs have been manipulated can be sorted as follows: (A) Inhibition of TAM recruitment. Targeting CCL2-CCR2/CCR5, CSF1-CSF1R, or CXCL12-CXCR4 axis via inhibitors or antibodies can inhibit the recruitment of TAMs to the TME; (B) Depletion of TAMs in the TME. CSF1/IL-34-CSF1R blockade via monoclonal antibodies or small-molecule antagonists, bisphosphonates and trabectedin, and targeting scavenger receptor-A or FRβ via immunotoxins can reduce TAM count in TME by inducing apoptosis; (C) Enhancing phagocytosis. Blockade of the “do not eat me” signals, e.g. SIRPα/CD47 pathway, CD24/Siglec-10 pathway and MHC-I/LILRB1 pathway, can evoke the phagocytic activities of TAMs against tumor cells; (D) Reprogramming of TAMs. Agonistic CD40 antibodies, TLR2/4, TLR7/8 and TLR9 agonists, and PI3Kγ inhibitors induce the repolarization of TAMs from M2 towards pro-inflammatory and tumoricidal M1 phenotype; (E) Targeting TAM heterogeneity. The heterogeneous TAM subgroups can be targeted by distinct therapeutics. Reg-TAMs are inhibited via IDO1, TREM2, Arg-1 and COX-2/PGE2 inhibitors to blunt immunosuppression. Angio-TAMs are inhibited by ANG2-VEGF antibody to reduce tumor angiogenesis and therapeutic resistance. Inflam-TAMs are inhibited by IL-1β inhibitor to suppress pro-tumor inflammatory and immunosuppressive microenvironment; (F) Targeting TAM metabolism. Manipulation of TAMs' metabolism can be achieved via glycolytic modulators 2-DG and metformin to induce M1 TAM polarization, LXR/ABCA1, COX2/PGE2/EP2-4 and FAO inhibitors to treat lipid abnormality, and IDO1 inhibitor to block the tryptophan metabolism; (G) Genetically engineered macrophages. Macrophage precursors are genetically engineered through adenoviral or lentiviral transduction of antitumor IFN and IL-12, or ArgNP-mediated CRISPR/Cas9 delivery to knockout SIRP-α gene. Adoptive transfer of genetically engineered macrophages represents a new approach to enhance the phagocytosis and antitumor immune activities of TAMs
Paper: Focusing on the interplay between tumor-associated macrophages and tumor microenvironment: from mechanism to intervention. Hancheng Wu, et al. Theranostics. 2025;15(15). PMC12315823, F8
Pathway figure: An overview of strategies for TAM-targeting antitumor therapeutics
